Polypeptide chain elongation in Synechococcus sp. (strain CC9902)

Class: Protein biosynthesis

Member: Elongation factor P, gene efp (Syncc9902_0029), UniProt Q3B0X4
  Location: Cytoplasm
  Function: Involved in peptide bond synthesis. Stimulates efficient translation and peptide-bond synthesis on native or reconstituted 70S ribosomes in vitro. Probably functions indirectly by altering the affinity of the ribosome for aminoacyl-tRNA, thus increasing their reactivity as acceptors for peptidyl transferase.
  Evidence for the pathway: by sequence model
